Candidate Homo sapiens genes, from OCR of the figure and alias matching: COMT, CAD, RO60

Caption: Analysis of the lignin biosynthetic pathways of BG and SG capsules. (A) Map showing the lignin biosynthetic pathway for patterns of DEGs. Expression of lignin-related genes is shown by a heatmap using log10 (FPKM); red represents upregulation, and blue represents downregulation. (B) Coexpression network of lignin biosynthesis end products, upregulated DEGs, and transcription factors.
Paper: Transcriptome and metabolome analyses provide insights into the relevance of pericarp thickness variations in Camellia drupifera and Camellia oleifera . Yongjuan Li, et al. Front Plant Sci. 2022;13:1016475. PMC9647060, F4
Pathway figure: Transcriptome and metabolome analyses provide insights into the relevance of pericarp thickness variations in Camellia drupifera and Camellia oleifera
